Compound: Gallate
KEGG compound C01424
Also called: Gallic acid; 3,4,5-Trihydroxybenzoic acid; 3,4,5-Trihydroxybenzoate; Pyrogallol-5-carboxylic acid

Properties:
Formula: C7H6O5
Exact mass: 170.0215
Mol weight: 170.12

Reactions:
Digallate + H2O <=> 2 Gallate (R00053, EC 3.1.1.20)
3,4-Dihydroxybenzoate <=> Gallate (R01637)
Gallate <=> 1,2,3-Trihydroxybenzene + CO2 (R03247, EC 4.1.1.59)
UDP-glucose + Gallate <=> UDP + 1-O-Galloyl-beta-D-glucose (R03297, EC 2.4.1.136)
Gallate + Oxygen <=> 2-Pyrone-4,6-dicarboxylate + H2O (R03549, EC 1.13.11.3)
Gallate + Oxygen <=> (1E,3E)-4-Hydroxybuta-1,3-diene-1,2,4-tricarboxylate (R03550, EC 1.13.11.57, 1.13.11.8)
Gallate + Methanol <=> 3-O-Methylgallate + H2O (R03551)
3-O-Methylgallate + Tetrahydrofolate <=> Gallate + 5-Methyltetrahydrofolate (R09271, EC 2.1.1.341)
Gallate + Oxygen <=> (1E)-4-Oxobut-1-ene-1,2,4-tricarboxylate (R09565, EC 1.13.11.57, 1.13.11.8)
3,5-Dehydroshikimate <=> Gallate (R12886)

Pathways:
Aminobenzoate degradation (map00627)
Biosynthesis of various plant secondary metabolites (map00999)
Biosynthesis of phenylpropanoids (map01061)
Microbial metabolism in diverse environments (map01120)

Classification:
Phytochemical compounds > Others > Tannins and galloyl derivatives > Galloyl derivatives
Dietary phytochemicals [br08012.html] > Flavonoids

Cross-references:
CAS: 149-91-7
PubChem: 4609
KNApSAcK: C00002647
PDB-CCD: GDE[PDBj]
NIKKAJI: J7.408J
